Left side:
- dAMP [2'-deoxyadenosine 5'-monophosphate(2−)] (outside): CHEBI:58245; formula C10H12N5O6P, charge -2; SMILES Nc1ncnc2c1ncn2[C@H]1C[C@H](O)[C@@H](COP(=O)([O-])[O-])O1
- phosphate [hydrogenphosphate] (inside): CHEBI:43474; formula HO4P, charge -2; SMILES O=P([O-])([O-])O
Right side:
- dAMP [2'-deoxyadenosine 5'-monophosphate(2−)] (inside): CHEBI:58245; formula C10H12N5O6P, charge -2; SMILES Nc1ncnc2c1ncn2[C@H]1C[C@H](O)[C@@H](COP(=O)([O-])[O-])O1
- phosphate [hydrogenphosphate] (outside): CHEBI:43474; formula HO4P, charge -2; SMILES O=P([O-])([O-])O
Reaction SMILES (left to right): NC1=NC=NC2=C1N=CN2[C@H]1C[C@H](O)[C@@H](COP(=O)([O-])[O-])O1.O=P([O-])([O-])O>>NC1=NC=NC2=C1N=CN2[C@H]1C[C@H](O)[C@@H](COP(=O)([O-])[O-])O1.O=P([O-])([O-])O
Status: approved, transport across a membrane, chemically balanced.

Enzymes curated in Swiss-Prot (10 proteins, 7 organisms):
- Homo sapiens (Human): SLC25A24, Mitochondrial adenyl nucleotide antiporter SLC25A24 (Q6NUK1; experimental; PMID:15123600); SLC25A23, Mitochondrial adenyl nucleotide antiporter SLC25A23 (Q9BV35; experimental; PMID:15123600)
- Bos taurus (Bovine): SLC25A24, Mitochondrial adenyl nucleotide antiporter SLC25A24 (A5PJZ1; by similarity)
- Danio rerio (Zebrafish) (Brachydanio rerio): slc25a24, Mitochondrial adenyl nucleotide antiporter SLC25A24 (Q66L49; by similarity)
- Mus musculus (Mouse): Slc25a23, Mitochondrial adenyl nucleotide antiporter SLC25A23 (Q6GQS1; by similarity); Slc25a24, Mitochondrial adenyl nucleotide antiporter SLC25A24 (Q8BMD8; by similarity)
- Oryctolagus cuniculus (Rabbit): SLC25A24, Mitochondrial adenyl nucleotide antiporter SLC25A24 (O18757; by similarity)
- Xenopus laevis (African clawed frog): slc25a24-b, Mitochondrial adenyl nucleotide antiporter SLC25A24-B (Q7T0U6; by similarity); slc25a24-a, Mitochondrial adenyl nucleotide antiporter SLC25A24-A (Q7ZY36; by similarity)
- Xenopus tropicalis (Western clawed frog) (Silurana tropicalis): slc25a24, Mitochondrial adenyl nucleotide antiporter SLC25A24 (Q5XHA0; by similarity)

Literature: PMID:15123600

These participants make up RHEA:73687: dAMP(out) + phosphate(in) = dAMP(in) + phosphate(out)
